Targeting Nrf2 signaling pathway in chemoprotection
Nrf2 Signaling Pathway in Chemoprotection and Doxorubicin Resistance: Potential Application in Drug Discovery. Sepideh Mirzaei, et al. Antioxidants (Basel). 2021 Mar;10(3):349. PMC7996755, F2

Targeting Nrf2 signaling pathway in chemoprotection. Regulation of Nrf2 signaling by upstream mediators and protective compounds in decreasing adverse effects of doxorubicin. Apoptosis, mitochondrial dysfunction, necrosis and cell death are prevented upon Nrf2 activation.

Automatic matches of the figure's words to Homo sapiens gene names (unchecked): ORM1, CAT, KEAP1
